Metabolic links between His and Trp, purine, pyrimidine and pyridine nucleotide metabolism
Histidine Biosynthesis. Robert A. Ingle. Arabidopsis Book. 2011;9:e0141. PMC3266711, F3

Metabolic links between His and Trp, purine, pyrimidine and pyridine nucleotide metabolism. Red arrows indicate the pathway of His biosynthesis, dark blue the de novo (solid line) and salvage (dotted line) pathways of purine biosynthesis, light blue the de novo (solid line) and salvage (dotted line) pathways of pyrimidine biosynthesis, green the pyridine nucleotide biosynthetic pathway, and brown the Trp biosynthetic pathway. For clarity only selected metabolic intermediates have been shown. Abbreviations used are: AICAR (5′-phosphoribosyl-4-carboximide-5-aminoimidazole), AMP (adenosine monophosphate), ATP (adenosine triphosphate), CTP (cytosine triphosphate), GMP (guanosine monophosphate), IGP (imidazole glycerol-phosphate), IMP (inosine monophosphate), NAD+ (nicotinamide adenine dinucleotide), NADP+ (nicotinamide adenine dinucleotide phosphate) NAM (nicotinic acid mononucleotide), PRPP (5′-phosphoribosyl-1-pyrophosphate), UMP (uridine monophosphate) and UTP (uridine triphosphate).
